4-bromophenol,NADPH:oxygen oxidoreductase (RH-hydroxylating or -epoxidizing)
KEGG reaction R07075

[Equation]
4-Bromophenol + NADPH + Oxygen + H+ <=> 4-Bromophenol-2,3-epoxide + NADP+ + H2O

[Compounds]
H2O (C00001, H2O)
NADPH (C00005, C21H30N7O17P3)
NADP+ (C00006, C21H29N7O17P3)
Oxygen (C00007, O2)
H+ (C00080, H)
4-Bromophenol (C14453, C6H5BrO)
4-Bromophenol-2,3-epoxide (C14845, C6H5BrO2)

[Substrate-product pairs]
NADPH / NADP+ (RC00001)
4-Bromophenol / 4-Bromophenol-2,3-epoxide (RC01753)

[Pathways]
Metabolism of xenobiotics by cytochrome P450 (map00980)

[Enzymes]
(EC 1.14.14.-)

[Orthologs]
cytochrome P450 family 2 subfamily E1 (CYP2E1, K07415): human CYP2E1

[Comment]
CYP2E1
